Curated chemical-gene interactions, Comparative Toxicogenomics Database
Organism: Rattus norvegicus

The compound results in increased expression of mRNA:
- Apoe, Cyp27a1, Cyp7b1 (PMID 19665519)
- Fasn, Scd (PMID 24633463)
- Abca1 (PMID 17526932)
- Srebf1 (PMID 16790840)

The compound results in increased expression of protein:
- Abca1 (PMID 21939782)

The compound results in increased activity of protein:
- Nr1i2 (PMID 23899473)

The compound results in decreased activity of protein:
- Nr1i3 (PMID 23665929)

The compound results in increased metabolism of protein:
- Srebf1 (PMID 24633463)

Interactions in context:
- the compound promotes the reaction [Palmitates results in increased expression of ACADM mRNA] (PMID 21209018)
- GPAM protein affects the reaction [the compound inhibits the reaction [Palmitates results in increased cleavage of CASP3 protein]] (PMID 21209018)
- SREBF1 protein affects the reaction [the compound inhibits the reaction [Palmitates results in increased cleavage of CASP3 protein]] (PMID 21209018)
- [the compound co-treated with Alitretinoin] promotes the reaction [Palmitic Acid results in increased activity of CASP3 protein] (PMID 17194744)
- the compound inhibits the reaction [Palmitates results in increased cleavage of CASP3 protein] (PMID 21209018)
- the compound promotes the reaction [Palmitic Acid results in increased activity of CASP3 protein] (PMID 17194744)
- [the compound co-treated with Alitretinoin] promotes the reaction [Palmitic Acid results in increased activity of CASP7 protein] (PMID 17194744)
- the compound promotes the reaction [Palmitic Acid results in increased activity of CASP7 protein] (PMID 17194744)
- CPT1A protein affects the susceptibility to the compound (PMID 21209018)
- the compound promotes the reaction [Palmitates results in increased expression of CPT1A mRNA] (PMID 21209018)
- the compound inhibits the reaction [Palmitates results in increased expression of DDIT3 protein] (PMID 21209018)
- the compound inhibits the reaction [Palmitates results in increased expression of EIF2S1 protein modified form] (PMID 21209018)
- dorsomorphin inhibits the reaction [Resveratrol metabolite inhibits the reaction [the compound results in increased expression of FASN mRNA]] (PMID 24633463)
- [Palmitates co-treated with the compound] results in increased expression of FASN mRNA (PMID 21209018)
- Resveratrol metabolite inhibits the reaction [the compound results in increased expression of FASN mRNA] (PMID 24633463)
- GPAM protein affects the reaction [[Palmitates co-treated with the compound] results in increased abundance of Triglycerides] (PMID 21209018)
- GPAM protein affects the susceptibility to the compound (PMID 21209018)
- the compound inhibits the reaction [Lipopolysaccharides results in increased expression of ICAM1 protein] (PMID 21939782)
- the compound promotes the reaction [Lipopolysaccharides results in increased expression of IL10 protein] (PMID 21939782)
- the compound inhibits the reaction [Lipopolysaccharides results in increased expression of IL1B protein] (PMID 21939782)
- the compound inhibits the reaction [Lipopolysaccharides results in increased expression of IL6 protein] (PMID 21939782)
- the compound inhibits the reaction [Lipopolysaccharides results in increased activity of MPO protein] (PMID 21939782)
- the compound binds to and results in increased activity of NR1H2 protein (PMID 16731579)
- the compound inhibits the reaction [Palmitates results in increased cleavage of PARP1 protein] (PMID 21209018)
- the compound inhibits the reaction [Lipopolysaccharides results in increased expression of RELA protein] (PMID 21939782)
- Resveratrol inhibits the reaction [the compound results in increased expression of SCD1 mRNA] (PMID 24633463)
- Resveratrol metabolite inhibits the reaction [the compound results in increased expression of SCD1 mRNA] (PMID 24633463)
- dorsomorphin inhibits the reaction [Resveratrol metabolite inhibits the reaction [the compound results in increased expression of SREBF1 mRNA]] (PMID 24633463)
- [Palmitates co-treated with the compound] results in increased expression of SREBF1 mRNA (PMID 21209018)
- Resveratrol inhibits the reaction [the compound results in increased metabolism of SREBF1 protein] (PMID 24633463)
- Resveratrol metabolite inhibits the reaction [the compound results in increased expression of SREBF1 mRNA] (PMID 24633463)
- Resveratrol metabolite inhibits the reaction [the compound results in increased metabolism of SREBF1 protein] (PMID 24633463)
- SREBF1 protein affects the susceptibility to the compound (PMID 21209018)
- the compound inhibits the reaction [Lipopolysaccharides results in increased expression of TNF protein] (PMID 21939782)

Effects on cell and tissue processes:
- the compound results in increased triglyceride biosynthetic process, in Hepatocytes, Cell Line (PMID 28552552)

Compound: T0901317 (MeSH C423915)
